LPS lipid A biosynthesis in Prochlorococcus marinus subsp. pastoris (strain CCMP1986 / NIES-2087 / MED4)

Class: Bacterial outer membrane biogenesis

Member: Bifunctional protein GlmU, gene glmU (PMM0611), UniProt Q7V274, EC 2.7.7.23, 2.3.1.157
  alpha-D-glucosamine 1-phosphate + acetyl-CoA = N-acetyl-alpha-D-glucosamine 1-phosphate + CoA + H(+) [RHEA:13725]
  N-acetyl-alpha-D-glucosamine 1-phosphate + UTP + H(+) = UDP-N-acetyl-alpha-D-glucosamine + diphosphate [RHEA:13509]
  Cofactors: Mg(2+)
  Location: Cytoplasm
  Function: Catalyzes the last two sequential reactions in the de novo biosynthetic pathway for UDP-N-acetylglucosamine (UDP-GlcNAc). The C-terminal domain catalyzes the transfer of acetyl group from acetyl coenzyme A to glucosamine-1-phosphate (GlcN-1-P) to produce N-acetylglucosamine-1-phosphate (GlcNAc-1-P), which is converted into UDP-GlcNAc by the transfer of uridine 5-monophosphate (from uridine 5-triphosphate), a reaction catalyzed by the N-terminal domain.
  Evidence for the pathway: by sequence model
Member: UDP-3-O-acylglucosamine N-acyltransferase, gene lpxD (PMM0787), UniProt Q7V1R8, EC 2.3.1.191
  a UDP-3-O-[(3R)-3-hydroxyacyl]-alpha-D-glucosamine + a (3R)-hydroxyacyl-[ACP] = a UDP-2-N,3-O-bis[(3R)-3-hydroxyacyl]-alpha-D-glucosamine + holo-[ACP] + H(+) [RHEA:53836]
  Function: Catalyzes the N-acylation of UDP-3-O-acylglucosamine using 3-hydroxyacyl-ACP as the acyl donor. Is involved in the biosynthesis of lipid A, a phosphorylated glycolipid that anchors the lipopolysaccharide to the outer membrane of the cell.
  Evidence for the pathway: by sequence model
